Regulator: SPIN1 (spindlin 1)
Species: Homo sapiens
Database: CollecTRI2
Regulator class: candidate transcription cofactor
Content: signed links from curated resources and from text mining of abstracts (ExTRI2); counts in brackets are statements of an increase or a decrease

Activated targets (6):
- CCND1 (cyclin D1): ExTRI2; PMID 36736887
- FASN (fatty acid synthase): ExTRI2 (2 up, 0 down); PMID 31790762
- GDNF (glial cell derived neurotrophic factor): ExTRI2 (3 up, 0 down); PMID 25749382, 33421097
- MDM2 (MDM2 proto-oncogene): ExTRI2; PMID 32767629
- PDE3A (phosphodiesterase 3A): ExTRI2; PMID 23894536
- RET (ret proto-oncogene): ExTRI2; PMID 25749382

Repressed targets (2):
- TP53 (tumor protein p53): ExTRI2 (0 up, 2 down); PMID 29547122
- CCNB1 (cyclin B1): ExTRI2; PMID 30317618

Targets with no sign in the literature, given a positive sign by the database's default rules (15):
- ABCB4 (ATP binding cassette subfamily B member 4): ExTRI2; PMID 29743122
- AKT1 (AKT serine/threonine kinase 1): ExTRI2; PMID 27171498
- BCHE (butyrylcholinesterase): ExTRI2; PMID 3022829
- BCL2 (BCL2 apoptosis regulator): ExTRI2; PMID 27171498
- BUB3 (BUB3 mitotic checkpoint protein): ExTRI2; PMID 30317618
- CREB1 (cAMP responsive element binding protein 1): ExTRI2; PMID 27171498
- CYCS (cytochrome c, somatic): ExTRI2; PMID 27797176
- CYP2C8 (cytochrome P450 family 2 subfamily C member 8): ExTRI2; PMID 29743122
- HNRNPK (heterogeneous nuclear ribonucleoprotein K): ExTRI2; PMID 36736887
- IL1B (interleukin 1 beta): ExTRI2; PMID 29061846
- PIK3CA (phosphatidylinositol-4,5-bisphosphate 3-kinase catalytic subunit alpha): ExTRI2; PMID 27171498
- UGT2B17 (UDP glucuronosyltransferase family 2 member B17): ExTRI2; PMID 29743122
- UGT2B4 (UDP glucuronosyltransferase family 2 member B4): ExTRI2; PMID 29743122
- VIM (vimentin): ExTRI2; PMID 17002274
- XPR1 (xenotropic and polytropic retrovirus receptor 1): ExTRI2; PMID 20831157
